Reaction class: C1b-C1b:O1a+*-*+S2a:C1c-C1c
KEGG reaction class RC00489 (atom-type changes at the reaction centre, the different atoms and the matched atoms)

## Substrate-product pairs
* L-Serine / Cystathionine
* L-Serine / L-Cystathionine

## Reactions
* L-Serine + L-Homocysteine <=> Cystathionine + H2O (R01289)
* L-Serine + L-Homocysteine <=> L-Cystathionine + H2O (R01290)

## Pathways
* Glycine, serine and threonine metabolism (rn00260)
* Cysteine and methionine metabolism (rn00270)
* One carbon pool by folate (rn00670)
* Metabolic pathways (rn01100)
* Biosynthesis of secondary metabolites (rn01110)
* Biosynthesis of amino acids (rn01230)

## Orthologs
* cystathionine beta-synthase [EC:4.2.1.22] (K01697)
* cysteine synthase / O-phosphoserine sulfhydrylase / cystathionine beta-synthase [EC:2.5.1.47 2.5.1.65 4.2.1.22] (K10150)
